MNXR194397: reaction in the MetaNetX namespace

Reaction: AH2 (MNXM1105763) + chrodrimanin C (MNXM1119463) = 3-hydroxypentacecilide A (MNXM1119462) + A (MNXM35)
Not balanced or not checked.
Compounds:
- AH2 (MNXM1105763; chebi:17499), H4*, charge 0, SMILES [H][*]([H])([H])[H]
- chrodrimanin C (MNXM1119463; chebi:156412), C25H32O5, charge 0, SMILES C[C@@H]1CC2=C3C[C@H]4[C@@]5(C)CCC(=O)C(C)(C)[C@@H]5CC[C@]4(C)OC3=CC(O)=C2C(=O)O1
- 3-hydroxypentacecilide A (MNXM1119462; chebi:156411), C25H34O5, charge 0, SMILES C[C@@H]1CC2=C3C[C@H]4[C@@]5(C)CC[C@H](O)C(C)(C)[C@@H]5CC[C@]4(C)OC3=CC(O)=C2C(=O)O1
- A (MNXM35; chebi:13193), H4*, charge 0, SMILES [H][*]([H])([H])[H]

The same reaction in each source database:
- Rhea 65264: 3-hydroxypentacecilide A + A = chrodrimanin C + AH2
